Pathway: galactose metabolism
Organism: Lactiplantibacillus plantarum (strain ATCC BAA-793 / NCIMB 8826 / WCFS1) (Lactobacillus plantarum)

Class: Carbohydrate metabolism

Member: Galactokinase, gene galK (lp_3482), UniProt Q88SE8, EC 2.7.1.6
  alpha-D-galactose + ATP = alpha-D-galactose 1-phosphate + ADP + H(+) [RHEA:13553]
  Location: Cytoplasm
  Function: Catalyzes the transfer of the gamma-phosphate of ATP to D-galactose to form alpha-D-galactose-1-phosphate (Gal-1-P).
  Evidence for the pathway: by sequence model
Member: Galactose-1-phosphate uridylyltransferase, gene galT (lp_3480), UniProt Q88SF0, EC 2.7.7.12
  alpha-D-galactose 1-phosphate + UDP-alpha-D-glucose = alpha-D-glucose 1-phosphate + UDP-alpha-D-galactose [RHEA:13989]
  Location: Cytoplasm
  Evidence for the pathway: by sequence model
